pyruvate dehydrogenase (NADP(+))
Rhea reaction RHEA:17425

Enzyme classification: EC 1.2.1.51, pyruvate dehydrogenase (NADP(+))
Equation: pyruvate + NADP(+) + CoA = acetyl-CoA + CO2 + NADPH
Left side:
- pyruvate: CHEBI:15361; formula C3H3O3, charge -1; SMILES CC(=O)C(=O)[O-]
- NADP(+) [NADP(3−)]: CHEBI:58349; formula C21H25N7O17P3, charge -3; SMILES NC(=O)c1ccc[n+]([C@@H]2O[C@H](COP(=O)([O-])OP(=O)([O-])OC[C@H]3O[C@@H](n4cnc5c(N)ncnc54)[C@H](OP(=O)([O-])[O-])[C@@H]3O)[C@@H](O)[C@H]2O)c1
- CoA [coenzyme A(4−)]: CHEBI:57287; formula C21H32N7O16P3S, charge -4; SMILES CC(C)(COP(=O)([O-])OP(=O)([O-])OC[C@H]1O[C@@H](n2cnc3c(N)ncnc32)[C@H](O)[C@@H]1OP(=O)([O-])[O-])[C@@H](O)C(=O)NCCC(=O)NCCS
Right side:
- acetyl-CoA [acetyl-CoA(4−)]: CHEBI:57288; formula C23H34N7O17P3S, charge -4; SMILES CC(=O)SCCNC(=O)CCNC(=O)[C@H](O)C(C)(C)COP(=O)([O-])OP(=O)([O-])OC[C@H]1O[C@@H](n2cnc3c(N)ncnc32)[C@H](O)[C@@H]1OP(=O)([O-])[O-]
- CO2 [carbon dioxide]: CHEBI:16526; formula CO2, charge 0; SMILES O=C=O
- NADPH [NADPH(4−)]: CHEBI:57783; formula C21H26N7O17P3, charge -4; SMILES NC(=O)C1=CN([C@@H]2O[C@H](COP(=O)([O-])OP(=O)([O-])OC[C@H]3O[C@@H](n4cnc5c(N)ncnc54)[C@H](OP(=O)([O-])[O-])[C@@H]3O)[C@@H](O)[C@H]2O)C=CC1
Reaction SMILES (left to right): CC(=O)C(=O)[O-].NC(=O)C1=CC=C[N+]([C@@H]2O[C@H](COP(=O)([O-])OP(=O)([O-])OC[C@H]3O[C@@H](N4C=NC5=C4N=CN=C5N)[C@H](OP(=O)([O-])[O-])[C@@H]3O)[C@@H](O)[C@H]2O)=C1.CC(C)(COP(=O)([O-])OP(=O)([O-])OC[C@H]1O[C@@H](N2C=NC3=C2N=CN=C3N)[C@H](O)[C@@H]1OP(=O)([O-])[O-])[C@@H](O)C(=O)NCCC(=O)NCCS>>CC(=O)SCCNC(=O)CCNC(=O)[C@H](O)C(C)(C)COP(=O)([O-])OP(=O)([O-])OC[C@H]1O[C@@H](N2C=NC3=C2N=CN=C3N)[C@H](O)[C@@H]1OP(=O)([O-])[O-].O=C=O.NC(=O)C1=CN([C@@H]2O[C@H](COP(=O)([O-])OP(=O)([O-])OC[C@H]3O[C@@H](N4C=NC5=C4N=CN=C5N)[C@H](OP(=O)([O-])[O-])[C@@H]3O)[C@@H](O)[C@H]2O)C=CC1
Status: approved, chemically balanced.
Gene Ontology function: GO:0050243 pyruvate dehydrogenase (NADP+) activity
Cross-references: MetaCyc PYRUVATE-DEHYDROGENASE-NADP%2b-RXN; KEGG R00210

Enzymes curated in Swiss-Prot (2 proteins, 2 organisms):
- Euglena gracilis: PNO, Pyruvate dehydrogenase [NADP(+)], mitochondrial (Q94IN5; experimental; PMID:3110154)
- Cryptosporidium parvum: PFOR, Pyruvate dehydrogenase [NADP(+)] (Q968X7; curator inference; PMID:11319255)

Literature: PMID:3110154, PMID:11319255, PMID:6438078
